Caption: Proposed Mechanism for TWP-Mediated Reversal of Cisplatin Resistance in Ovarian Cancer. The alkaloid components of TWP act as multi-target inhibitors, engaging upstream regulators including EGFR, Cytokine Receptors (via JAK1/JAK2), and the critical signal integrator PTPN11/SHP2. This coordinated inhibition blocks signal transduction through three major oncogenic pathways: the JAK-STAT, RAS-ERK-MAPK, and PI3K-AKT cascades. Consequently, this leads to the suppression of pro-survival outputs such as proliferation and stemness, while promoting apoptosis, ultimately restoring cellular sensitivity to cisplatin
Paper: Alkaloid-driven multi-target synergy of Tripterygium wilfordii polyglycosides overcomes cisplatin resistance in ovarian cancer by coordinated inhibition of PTPN11/EGFR/JAK signaling. Bing Lin, et al. Front Pharmacol. 2025;16(NA). PMC12575309, F13
Pathway figure: Proposed Mechanism for TWP-Mediated Reversal of Cisplatin Resistance in Ovarian Cancer
